Ortholog: threonylcarbamoyladenosine tRNA methylthiotransferase
KEGG ortholog K15865
Symbol: CDKAL1, mtaB
EC: 2.8.4.5

Reactions catalysed:
* N6-L-Threonylcarbamoyladenine in tRNA + Sulfur donor + 2 S-Adenosyl-L-methionine <=> 2-Methylthio-N6-L-threonylcarbamoyladenine in tRNA + S-Adenosyl-L-homocysteine + L-Methionine + 5'-Deoxyadenosine (R10649)

Functional classification:
* KEGG Orthology (KO) > Brite Hierarchies > Protein families: genetic information processing > Transfer RNA biogenesis
* Enzymes > 2. Transferases > 2.8  Transferring sulfur-containing groups > 2.8.4  Transferring alkylthio groups > 2.8.4.5  tRNA (N6-L-threonylcarbamoyladenosine37-C2)-methylthiotransferase
* Transfer RNA biogenesis > Eukaryotic type > tRNA modification factors > Methylthiotransferase
* Transfer RNA biogenesis > Prokaryotic type > tRNA modification factors > Methylthiotransferases

Genes in model organisms:
* Homo sapiens (human): CDKAL1
* Mus musculus (house mouse): Cdkal1
* Drosophila melanogaster (fruit fly): CG6550
* Caenorhabditis elegans (nematode): Y92H12BL.1
* Arabidopsis thaliana (thale cress): AT1G72090
* Bacillus subtilis subsp. subtilis 168: rimO
* Rattus norvegicus (rat): Cdkal1
* Danio rerio (zebrafish): cdkal1
* Oryza sativa japonica (Japanese rice): 4335891

Cross-references:
* COG: COG0621
* GO: 0035598

References:
* Wei FY and Tomizawa K. Functional loss of Cdkal1, a novel tRNA modification enzyme, causes the development of type 2 diabetes. Endocr J 58:819-25 (2011) doi:10.1507/endocrj.EJ11-0099
* Okada Y et al. Common variants at CDKAL1 and KLF9 are associated with body mass index in east Asian populations. Nat Genet 44:302-6 (2012) doi:10.1038/ng.1086
* Arragain S et al. Identification of eukaryotic and prokaryotic methylthiotransferase for biosynthesis of 2-methylthio-N6-threonylcarbamoyladenosine in tRNA. J Biol Chem 285:28425-33 (2010) doi:10.1074/jbc.M110.106831
